Reaction catalysed:
- D-xylulose 5-phosphate + phosphate = acetyl phosphate + D-glyceraldehyde 3-phosphate + H2O
Rhea reactions: D-xylulose 5-phosphate + phosphate = acetyl phosphate + D-glyceraldehyde 3-phosphate + H2O (RHEA:10468)
Cofactors recorded on its proteins: thiamine diphosphate (2)

Swiss-Prot proteins (2 in 2 organisms):
- Bifidobacterium animalis subsp. lactis (strain DSM 10140 / CCUG 37979 / JCM 10602 / LMG 18314 / NRRL B-41405 / UR1): xfp (Q9AEM9)
- Lactiplantibacillus pentosus (Lactobacillus pentosus): xpkA (Q937F6)

This is EC 4.1.2.9, phosphoketolase.
Other names: D-xylulose-5-phosphate D-glyceraldehyde-3-phosphate-lyase (phosphate-acetylating); xylulose-5-phosphate phosphoketolase
Class: Lyases (EC 4.-.-.-) > Carbon-carbon lyases (EC 4.1.-.-) > Aldehyde-lyases (EC 4.1.2.-)
